adenosine 3',5'-bismonophosphate(4-) (Homo sapiens): relations recorded in Recon X
The pairs below are inferred automatically from reactions and complexes. Any citations are for those, not for the pair itself.

adenosine 3',5'-bismonophosphate(4-) is produced from 17beta-hydroxy-5alpha-androstan-3-one [PMID 1588921, 16399349]; 2-aminoacrylic acid [PMID 3346220, 6351723]; 3'-phosphonato-5'-adenylyl sulfate(4-) [PMID 1147079, 1330860, 1554716, 1588921, 1898735, 1899619 and 116 more]; 3,3',5-triiodo-L-thyronine [PMID 11535246, 15293241]; 3,3'-diiodo-L-thyronine [PMID 8767510, 9463486, 10199779, 11397879, 12039030]; 4-nitrophenolate [PMID 11535246, 15293241]; Digalactosylceramide [PMID 9030544]; N-acyl-beta-D-galactosylsphingosine [PMID 9030544]; apo-[acyl-carrier protein] [PMID 4561013, 12815048]; beta-D-galactosyl-(1->4)-beta-D-glucosyl-(1<->1)-N-acylsphingosine [PMID 1330860, 8830034, 9030544, 23574804]; cholesterol [PMID 9799594, 11416019, 12145317, 12730293]; chondroitin sulfate E (GalNAc4,6diS-GlcA), precursor 5a [PMID 9883891, 10781596, 10913333, 10956661, 12512856]; coenzyme A(4-) [PMID 4561013, 11286508, 12757929, 12815048, 26322826, 31004344]; dehydroepiandrosterone [PMID 1588921, 2268288, 8185618, 11457664, 11535246]; dopaminium(1+) [PMID 6139755, 6770210, 11535246, 14622112, 15293241, 15358107]; estrone [PMID 7678732, 7779757, 8185618, 11535246]; noradrenaline [PMID 11535246, 15293241]; pregnenolone [PMID 9799594, 11457664, 12145317]; psychosine(1+) [PMID 1330860]; testosterone [PMID 1588921, 16399349]; thioredoxin dithiol; tyraminium [PMID 11535246, 15293241].
adenosine 3',5'-bismonophosphate(4-) is used to produce 3'-phosphonato-5'-adenylyl sulfate(4-) [PMID 17466261]; adenosine 5'-monophosphate [PMID 10224133].